CCL18: innate immunity interactions
Curated in InnateDB. Organism: Homo sapiens.

CCL18 interacts with C14orf1 (physical association). two hybrid, PMID 16169070
CCL18 interacts with CCR3 (physical association). competition binding, eosinophil, PMID 10640766
CCL18 interacts with CRMP1 (physical association). two hybrid, PMID 16169070
CCL18 interacts with PITPNM3 (physical association). anti bait coimmunoprecipitation, epithelial cell, breast adenocarcinoma cell line, PMID 21481794
CCL18 interacts with TP53 (physical association). two hybrid, PMID 16169070
CCL18 interacts with UNC119 (physical association). two hybrid, PMID 16169070
CCR8 interacts with CCL18 (physical association). competition binding, pre-B-I cell, lymphoid tissue, PMID 23999500
EEF1A1 interacts with CCL18 (physical association). two hybrid, PMID 16169070
TLE1 interacts with CCL18 (physical association). two hybrid, PMID 16169070